kinetin-9-N-glucoside (cpd24521) in ModelSEED biochemistry

formula C16H19N5O6, charge 0, mass 377.0; SMILES OC[C@H]1O[C@H](n2cnc3c(NCc4ccco4)ncnc32)[C@H](O)[C@@H](O)[C@@H]1O; InChIKey OYLTWZIEBYEQGY-HMXKMONRSA-N

MetaCyc CPD-4611

Formed in:
- Kinetin + UDP-GLUCOSE <=> UDP + H+ + kinetin-9-N-glucoside (rxn23996, EC 2.4.1.-)
- UDP-glucose + Kinetin <=> UDP + H+ + kinetin-9-N-glucoside (rxn23997, EC 2.4.1.-)